A KEGG ortholog group

[Reactions catalysed]
* Cadaverine + FADH2 + Oxygen <=> N-Hydroxycadaverine + FAD + H2O (R13598)

[Pathways]
* Biosynthesis of various siderophores (map00975)
* Metabolic pathways (map01100)
* Biosynthesis of secondary metabolites (map01110)

[Modules]
* Deferoxamine biosynthesis, lysine => deferoxamine E/B (M01053)
* Schizokinen biosynthesis, glutamate => schizokinen (M01054)
* Putrebactin biosynthesis, putrescine => putrebactin (M01055)
* Alcaligin biosynthesis, putrescine => alcaligin (M01056)

[Functional classification]
* KEGG Orthology (KO) > Not Included in Pathway or Brite > Unclassified: metabolism > Enzymes with EC numbers
* Enzymes > 1. Oxidoreductases > 1.14  Acting on paired donors, with incorporation or reduction of molecular oxygen > 1.14.13  With NADH or NADPH as one donor, and incorporation of one atom of oxygen into the other donor > 1.14.13.252  putrescine N-hydroxylase

Name of this ortholog: putrescine/cadaverine/1,3-diaminopropane N-hydroxylase
KEGG ortholog K27501
Symbol: alcA, pubA, fbsI, desB, bibB, rhbE
EC: 1.14.13.252, 1.14.13.-

[Cross-references]
* COG: COG3486

[References]
* Li B et al. Functional Identification of Putrescine C- and N-Hydroxylases. ACS Chem Biol 11:2782-2789 (2016) doi:10.1021/acschembio.6b00629
* Lyons NS et al. Kinetic and Structural Characterization of a Flavin-Dependent Putrescine N-Hydroxylase from Acinetobacter baumannii. Biochemistry 61:2607-2620 (2022) doi:10.1021/acs.biochem.2c00493
